Pathway: dTTP biosynthesis
Organism: Haemophilus influenzae (strain PittGG)

Class: Pyrimidine metabolism

Member: Thymidylate synthase, gene thyA (CGSHiGG_08085), UniProt A5UI47, EC 2.1.1.45
  dUMP + (6R)-5,10-methylene-5,6,7,8-tetrahydrofolate = 7,8-dihydrofolate + dTMP [RHEA:12104]
  Location: Cytoplasm
  Evidence for the pathway: by sequence model
